Pathway: N-acetylmuramate degradation
Organism: Escherichia coli (strain B / REL606)

Class: Amino-sugar metabolism

Regulator: HTH-type transcriptional regulator MurR, gene murR (ECB_02327), UniProt C6UMS6
  Function: Represses the expression of the murPQ operon involved in the uptake and degradation of N-acetylmuramic acid (MurNAc). Binds to two adjacent inverted repeats within the operator region. MurNAc 6-phosphate, the substrate of MurQ, is the specific inducer that weakens binding of MurR to the operator.
